B cell receptor signaling pathway
Mus musculus pathway, WikiPathways WP274
This pathway was inferred from Homo sapiens pathway WP23(r20725)] with a 97% conversion rate.
Classified as: B cell receptor signaling pathway

The B cell receptor includes membrane and heavy chain molecules bound to a light chain and an Ig alpha (CD79A)/Ig beta (CD79B) heterodimer. Activation of the B cell receptor involves phosphorylation of the cytoplasmic immunoreceptor tyrosine-based activation motifs (ITAMs) present in Ig alpha and beta. This leads to activation of several non-receptor tyrosine kinases including those of the Src, Tec and Syk family of kinases. Downstream messengers include DAG, IP3, MAPK/ERK and JNK signaling modules. 

Source: NetPath http://www.netpath.org/pathways?path_id=NetPath_12

Steps of the pathway (the order is not curated; it follows the arrows of the diagram):
1. Cd22 -> Cd22
2. Cd22 is linked to Sos2
3. Ptprc -> Cd22
4. Cd79a -> Cd79b
5. Cd79b is linked to Lyn
6. Lyn -> Lyn
7. Lyn is linked to Lyn
8. Lyn -> Syk
9. Syk -> Syk
10. Grb2 -> Cd72
11. Grb2 -> Sos1
12. Lyn -> Lat2
13. Lyn is linked to D
14. Lyn -> Hcls1
15. D -> Zap70
16. Hcls1 -> Hcls1 (dashed line)
17. Hcls1 -> Actr2
18. Hcls1 -> Hcls1
19. CY->PM -> Ptprc
20. CY->PM -> Grb2
21. Grb2 is linked to CY->PM
22. Sh2b2 is linked to Pik3r2
23. Sh2b2 -> Akt1
24. Pik3r2 is linked to Crk
25. Crk -> Rapgef1
26. Crk -> Cbl
27. Cbl -> Cbl
28. Plcg1 -> Plcg1
29. Syk is linked to Lyn
30. Syk -> Hcls1
31. Dok1 -> Csk
32. Dok1 -> Btk
33. Btk is linked to Pik3ap1
34. Btk -> Pik3ap1
35. Ptpn6 is linked to Fyn
36. Ptpn6 -> Lcp2
37. Fyn -> Syk
38. Lcp2 -> Vav1
39. Vav1 is linked to Plcg2
40. Vav1 -> Hnrnpk
41. Plcg2 -> Cd19
42. D -> Cd79b
43. D -> Blk
44. Ptk2 -> Nedd9
45. D -> Dapp1
46. Tec -> Tec
47. Lck is linked to Cbl
48. Akt1 -> Akt1 (dashed line)
49. Akt1 -> Foxo1
50. Rasa1 is linked to Blk
51. Rasa1 -> Cbl
52. Rasa1 -> Prkd1
53. Prkd1 is linked to Blnk
54. Blnk -> Grb2
55. Blnk -> Plcg1
56. Blnk is linked to Prkcb
57. Blnk -> Plcg2
58. Prkcb -> Cmtm3
59. Prkcb -> Prkcb (dashed line)
60. Prkcb -> Card11
61. Prkcb -> Pip5k1b
62. Prkcb -> Pip4k2b
63. Prkcd -> Prkcd (dashed line)
64. Gab1 -> Cbl
65. Ptpn11 -> Gab1
66. D -> Vav1
67. D -> Gab1
68. Crkl -> Rapgef1
69. Crkl -> Nedd9
70. Gtf2i -> Gtf2i (dashed line)
71. Rasgrp3 -> Rasgrp3 (dashed line)
72. Rps6ka1 -> Rps6ka1 (dashed line)
73. Rps6ka1 -> Creb1
74. Rps6ka1 -> Rb1
75. Bcl2l11 -> Bcl2
76. Map3k7 -> Ikbkb
77. Ikbkb -> Ikbkb (dashed line)
78. Ikbkb -> Nfkbia
79. Bcl10 -> Map3k7
80. Mapk14 -> Atf2
81. Cblb -> Syk
82. Nfatc2 -> Nfatc2 (dashed line)
83. Nfatc3 -> Nfatc3 (dashed line)
84. Hdac7 -> Hdac7 (dashed line)
85. Pik3r1 is linked to Grb2
86. Pik3r1 -> Rapgef1
87. Ptk2b -> Stap1
88. D -> CY->PM
89. ARP2/3 -> Inpp5d (dashed line)
90. Chst15 -> Hck
91. Hck -> Bcar1
92. Pip5k1b -> Pip5k1b (dashed line)
93. D -> Dusp6
94. Plekha2 -> Plekha2 (dashed line)
95. Prkce -> Prkce (dashed line)
96. Prkcq -> Rasgrp3
97. PM->CY -> Syk (dashed line)
98. Plekha1 -> Plekha1 (dashed line)
99. Bax -> Bax (dashed line)
100. CY->PM is linked to Gab1
101. Itk is linked to Plcg1
102. Itk -> Plcg2
103. Ctnnb1 -> Ctnnb1 (dashed line)
104. D -> Pik3cg
105. RPS6KB1 -> RPS6
106. Gab2 -> Mapk3
107. Gab2 -> Mapk4
108. Gm10108 -> Gm10108 (dashed line)
109. D -> Map2k2
110. Rel -> Rel (dashed line)
111. CY->PM -> Chuk
112. Chuk -> Chuk (dashed line)
113. Chuk -> Ikbkb
114. Mapkapk2 -> Creb1
115. Cdk4 -> Ccnd3
116. Cdk4 -> Ccnd2
117. Cdk7 -> Cdk2
118. Cdk2 -> Ccna2
119. Cdk2 -> Ccne1
120. Cdk2 -> Rps6ka1
121. Rela -> Rela (dashed line)
122. Cdk6 -> Ccnd3
123. Cdk6 -> Ccnd2
124. D -> Hdac5
125. Hdac5 -> Hdac5 (dashed line)
126. D is linked to D
127. Pik3ap1 -> Pik3ap1

Also drawn, without a connecting line: Crk; Actr3; Arpc1b; Arpc2; Arpc3; Arpc4; Arpc5; Ppp3cb

Gene products (157): Elk1, Hdac5, Nfatc3, Grb2, Ccnd2, Mapk1, Ppp3r1, Atf2, Sla2, Pip5k1b, Arpc2, Cd22, Gab2, Rela, Bcl10, Rasa1, Vav1, Rapgef1, Pdk2, Rps6kb1, Pik3ap1, Dok1, Pip4k2a, Prkd1, Gab1, Arpc4, Lat2, Nfatc2, Hdac7, Stat1, Ptprc, Casp9, Itpr2, Cdk7, Cdk6, Hck, Pik3cg, Lcp2, Raf1, Fyn, Arpc1b, Dapp1, Plcg1, Mapkapk2, Rb1, Actr2, Stat3, Casp7, Cd79a, Zap70, Creb1, Cblb, Hcls1, Map2k1, Ptpn11, Ikbkg, Rps6ka1, Pip4k2c, Pik3r2, Cmtm3, Rap2a, Prkcd, Bcl6, Inpp5d, Syk, Cd19, Ikbkb, Ctnnb1, Braf, Ptk2, Bank1, Btk, Rel, Foxo1, Dok3, Chst15, Cr2, Bcar1, Crkl, Lyn, Card11, Cdk4, Itpr1, Prkcb, Plekha2, Map4k1, Pip5k1a, Akt1, Sos2, Ccnd3, Sh2b2, Nedd9, Atp2b4, Stap1, Pip4k2b, Chuk, Bcl2l11, Map2k2, Sh3bp2, Cd72, Crk, Nfkbia, Mapk8, Rasgrp3, Prkce, Gm10108, Dusp6, Sos1, Ptpn6, Csk, Blk, Lck, Cdk2, Gtf2i, Rhoa, Bax, Mapk4, Jun, Nfatc1, Vav2, Pik3r1, Tec, Dusp4, Fcgr2b, Actr3, Ptk2b, Plcg2, Prkcq, Cd81, Plekha1, Nck1, Gsk3a, Itk, Pdpk1, Was, Gsk3b, Hnrnpk, Cbl, Map3k7, Ptpn18, Cd5, Rps6, Bcl2, Shc1, Lime1, Mapk3, Ccna2, Arpc3, Ighm, Cd79b, Ppp3ca, Arpc5, Blnk, Mapk14, Ccne1, Ppp3cb, Pip5k1c

Diagram labels: CY->PM; Complex; PM->CY; CY->NU; Accesion Number: NetPath 12; Receptor; Ligand; Molecule in the pathway; NU->CY; Proteins in a complex interaction; Enzyme Complex; Molecular association; (Protein-protein interaction); Reaction through unknown mechanisms/molecules; Autophosphorylation; Acetylation; Deacetylation; Glycosylation; Methylation; Demethylation; Palmitoylation; Phosphorylation; Dephosphorylation; Proteolytic cleavage; Sumoylation; Desumoylation; Ubiquitination; Deubiquitination; Activation; Inhibition; Recruitment; Control; Translocation; Cytoplasm; Extracellular; Endosome; Endoplasmic reticulum; Golgi apparatus; Mitochondria; Nucleus; Plasma membrane